Vocacapsaicin (USAN)
KEGG drug D11714

Properties
- Formula: C26H41N3O4
- Exact mass: 459.3097
- Mol weight: 459.62

Efficacy
- Analgesic

Comment
- Treatment of post-surgical pain
- Chemical structure group: DG03086

Cross-references
- PubChem: 405226580
